adenosine nucleotides degradation II (MetaCyc pathway; reactions matched in BKMS-react)

- exopolyphosphatase (EC 3.6.1.11) [Saccharomyces cerevisiae S288C PPN1, PPX1; Escherichia coli K-12 ppx, surE]; NAD+ diphosphatase (EC 3.6.1.22) [Homo sapiens FLAD1, NUDT12, NUDT13, NUDT6; Mus musculus Flad1, Nudt12, Nudt13, Nudt6; Saccharomyces cerevisiae S288C NPY1; Escherichia coli K-12 nudC; Arabidopsis thaliana NUDT10, NUDT19, NUDT1, NUDT2, NUDT4, NUDT6, NUDT7]; UDP-sugar diphosphatase (EC 3.6.1.45) [Escherichia coli K-12 ushA]; apyrase (EC 3.6.1.5) [Homo sapiens ENTPD1, ENTPD2, ENTPD3, ENTPD8; Mus musculus Entpd1, Entpd2, Entpd3, Entpd8; Saccharomyces cerevisiae S288C YND1; Arabidopsis thaliana APY1, APY2, APY3, APY4, APY5, APY6, APY7]; nucleotide diphosphatase (EC 3.6.1.9) [Homo sapiens ASMTL, ENPP1, ENPP3, NUDT15; Mus musculus Enpp1, Enpp3, Nudt15; Saccharomyces cerevisiae S288C NPP1, NPP2, YOR111W; Escherichia coli K-12 yhdE, nudI; Bacillus subtilis subsp. subtilis str. 168 maf]; chaperonin ATPase (EC 5.6.1.7) [Homo sapiens HSPD1; Mus musculus Hspd1; Escherichia coli K-12 groEL; Bacillus subtilis subsp. subtilis str. 168 groEL]; alkaline phosphatase (EC 3.1.3.1) [Homo sapiens ALPP, ALPI, ALPG, ALPL; Mus musculus Iap, Alpg, Alpl; Saccharomyces cerevisiae S288C PHO8; Escherichia coli K-12 phoA; Bacillus subtilis subsp. subtilis str. 168 phoB, phoA, phoD]; glucose-1-phosphatase (EC 3.1.3.10) [Escherichia coli K-12 agp, yihX]; FMN hydrolase (EC 3.1.3.102) [Arabidopsis thaliana FHY1, FHY]; acid phosphatase (EC 3.1.3.2) [Homo sapiens ACP7, ACP5, ACP1, ACP2, ACP3; Mus musculus Acp7, Acp5, Acp1, Acp2, Acp3; Saccharomyces cerevisiae S288C PHO3, PHO5, PHO11, PHO12, DIA3, LTP1; Escherichia coli K-12 aphA; Arabidopsis thaliana PAP10, PAP11, PAP12, PAP13, PAP15, PAP17, PAP18, PAP19, PAP20, PAP21, PAP22, PAP23]; 4-phytase (EC 3.1.3.26); 5'-nucleotidase (EC 3.1.3.5) [Homo sapiens NT5C1A, NT5C1B, NT5C3A, NT5C3B, NT5C2, NT5E, ACP3; Mus musculus Nt5c1a, Nt5c1b, Nt5c3a, Nt5c3b, Nt5c2, Nt5e, Acp3; Saccharomyces cerevisiae S288C SMN1; Escherichia coli K-12 nagD, surE, ushA, yjjG, yrfG; Bacillus subtilis subsp. subtilis str. 168 yfkN, suhB, yutF]; 3'-nucleotidase (EC 3.1.3.6) [Escherichia coli K-12 cpdB, surE; Bacillus subtilis subsp. subtilis str. 168 yfkN]; 3-phytase (EC 3.1.3.8) [Bacillus subtilis subsp. subtilis str. 168 phy]; 5'-deoxynucleotidase (EC 3.1.3.89) [Homo sapiens NT5C1A, NT5E, HDDC2; Mus musculus Nt5c1a, Nt5e, Hddc2; Saccharomyces cerevisiae S288C YBR242W, YGK1; Escherichia coli K-12 yfbR]: adenosine monophosphate + H2O = adenosine + phosphate
   note: natural substrates
   ids: KEGG R00183; MetaCyc AMP-DEPHOSPHORYLATION-RXN; SABIO-RK 295; BRENDA BS399878
- adenosine deaminase (EC 3.5.4.4) [Homo sapiens ADA2, ADA, LACC1; Mus musculus Ada, Lacc1; Escherichia coli K-12 add, pgeF]: adenosine + H2O = inosine + NH3
   note: natural substrates
   ids: KEGG R01560; MetaCyc ADENODEAMIN-RXN; SABIO-RK 134; BRENDA BR22741
- purine-nucleoside phosphorylase (EC 2.4.2.1) [Homo sapiens LACC1, PNP; Mus musculus Lacc1, Pnp; Saccharomyces cerevisiae S288C PNP1; Escherichia coli K-12 deoD, pgeF, ppnP, xapA; Bacillus subtilis subsp. subtilis str. 168 deoD, pgeF, punA]; guanosine phosphorylase (EC 2.4.2.15); S-methyl-5'-thioadenosine phosphorylase (EC 2.4.2.28) [Homo sapiens LACC1, MTAP; Mus musculus Lacc1, Mtap; Saccharomyces cerevisiae S288C MEU1; Escherichia coli K-12 pgeF]; uridine phosphorylase (EC 2.4.2.3) [Homo sapiens UPP1, UPP2; Mus musculus Upp1, Upp2; Escherichia coli K-12 udp]; S-methyl-5'-thioinosine phosphorylase (EC 2.4.2.44): inosine + phosphate = hypoxanthine + alpha-D-ribose 1-phosphate
   note: natural substrates
   ids: KEGG R01863; MetaCyc INOPHOSPHOR-RXN; SABIO-RK 125; BRENDA BS323149
- xanthine dehydrogenase (EC 1.17.1.4) [Homo sapiens XDH; Mus musculus Xdh; Escherichia coli K-12 xdhA, xdhB; Arabidopsis thaliana XDH1, XDH2; Bacillus subtilis subsp. subtilis str. 168 pucA, pucC, pucD, pucE]; xanthine oxidase (EC 1.17.3.2) [Homo sapiens XDH; Mus musculus Xdh]: hypoxanthine + NAD+ + H2O = xanthine + NADH + H+
   note: natural substrates
   ids: KEGG R01768; MetaCyc RXN-7682; SABIO-RK 323; BRENDA BS359314
- xanthine dehydrogenase (EC 1.17.1.4) [Homo sapiens XDH; Mus musculus Xdh; Escherichia coli K-12 xdhA, xdhB; Arabidopsis thaliana XDH1, XDH2; Bacillus subtilis subsp. subtilis str. 168 pucA, pucC, pucD, pucE]; xanthine oxidase (EC 1.17.3.2) [Homo sapiens XDH; Mus musculus Xdh]: xanthine + NAD+ + H2O = urate + NADH + H+
   note: natural substrates
   ids: KEGG R02103; MetaCyc RXN0-901; SABIO-RK 196; BRENDA BR48027
Gene names in square brackets are Swiss-Prot proteins with that EC number.